Pathway figure: SARS-CoV-2: Understanding the Transcriptional Regulation of ACE2 and TMPRSS2 and the Role of Single Nucleotide Polymorphism (SNP) at Codon 72 of p53 in the Innate Immune Response against Virus Infection
Paper: SARS-CoV-2: Understanding the Transcriptional Regulation of ACE2 and TMPRSS2 and the Role of Single Nucleotide Polymorphism (SNP) at Codon 72 of p53 in the Innate Immune Response against Virus Infection. Niraj Lodhi, et al. Int J Mol Sci. 2021 Aug;22(16):8660. PMC8395432, F6
Possible Homo sapiens genes, matched automatically to the figure's text: TLR4, TLR9, TLR3, TLR7, TLR8, TMPRSS2, ACE2, PARP1

Caption: Overview of PAMPs/TLR9, type I IFN, and JAK/STAT signaling mediate the activation of pro-inflammatory cytokines and ACE2, and activation of PARP1 by sensing DNA damage from the induction of ROS to facilitating the transcription of TMPRSS2. ACE2 receptors on the surface of host cells recognize S1 glycoprotein, which contains receptor binding domain (RBD), and TMPRSS2 primes S2, containing fusion peptide. It can achieve entry via the plasma membrane or endosome. The presence of exogeneous and membrane-bound proteases, such as trypsin and TMPRSS2, triggers the early fusion pathway (not shown). In parallel, host cells endocytosed it by cleaving at the S1/S2 site. After entry into the lung’s alveolar epithelium, endosomal single-stranded (ss)RNA sensors (TLR7 and TLR8) sense the viral genomes and recruit the adaptor proteins, MyD88, for downstream signaling. MyD88 activates TRAF6 as well as the transcription factor NFκB and induce expression of IFN-β cytokine. Through autocrine, Type I interferon (IFNβ) binds to the IFN-α/β receptors to phosphorylate and activate JAK1. This kinase further phosphorylates STAT1 (Y701) and STAT2 (Y). JAK/STAT signaling initiates through the phosphorylation of STAT1 and STAT2, a physical interaction with IRFs to form the ISGF3 complex (STAT1, STAT2, and IRF9) and regulates the expression of ISGs. ISGF3 enters the nucleus and directly binds to the upstream regulatory regions (IFNs) of IFN-sensitive genes (iNOS) and cytokine (IL6) and causes a cytokine ‘storm’, thereby regulating the expression of specific gene expressions of M1 phenotype, which leads to M1-polarized macrophages. DAMPs bind to TLR4 receptors after phagocytosis of bacteria by M1 polarized macrophages. Simultaneously, type I IFNs binds to neighboring cells by paracrine signaling and via the similar JAK/STAT pathway, while the ISGF3 complex binds to ISRE of the ACE2 promoter to initiate the expression. Production of NO increases the ROS in the cell, which leads to ssDNA damage. It enzymatically activates auto-poly(ribosyl)ation of PARP1 and accumulation of negatively charged pADPr repulse poly(ribosyl)ated PARP1 from DNAs (TMPRSS2, IFNβ and STAT1/2), mediating loosening of chromatin and facilitating the transcription initiation of these genes. Potential targets ACE2, TMPRSS2, NFκB, STAT1/2, IRF9 (ISGF3 complex), TLR9, and type I IFN receptors are indicated by a red arrow. Nucleotide sequences in promoter of ISGs are termed as interferon-stimulated response elements (ISREs).
